Pathway: protein lipoylation via endogenous pathway
Organism: Burkholderia pseudomallei (strain 1710b)

Class: Protein modification

Sub-pathway: protein N(6)-(lipoyl)lysine from octanoyl-[acyl-carrier-protein]
Step 1 of 2: Octanoyltransferase, gene lipB (BURPS1710b_0626), UniProt Q3JWL3, EC 2.3.1.181
  octanoyl-[ACP] + L-lysyl-[protein] = N(6)-octanoyl-L-lysyl-[protein] + holo-[ACP] + H(+) [RHEA:17665]
  Location: Cytoplasm
  Evidence for the pathway: by sequence model
Step 2 of 2: Lipoyl synthase, gene lipA (BURPS1710b_0628), UniProt Q3JWL1, EC 2.8.1.8
  [[Fe-S] cluster scaffold protein carrying a second [4Fe-4S](2+) cluster] + N(6)-octanoyl-L-lysyl-[protein] + 2 oxidized [2Fe-2S]-[ferredoxin] + 2 S-adenosyl-L-methionine + 4 H(+) = [[Fe-S] cluster scaffold protein] + N(6)-[(R)-dihydrolipoyl]-L-lysyl-[protein] + 4 Fe(3+) + 2 hydrogen sulfide + 2 5'-deoxyadenosine + 2 L-methionine + 2 reduced [2Fe-2S]-[ferredoxin] [RHEA:16585]
  Cofactors: [4Fe-4S] cluster
  Location: Cytoplasm
  Evidence for the pathway: by sequence model
